# Mucronine A
KEGG compound C10009

Properties
Formula: C29H38N4O4
Exact mass: 506.2893
Mol weight: 506.64

Cross-references
CAS: 38840-25-4
PubChem: 12195
ChEBI: 7012
KNApSAcK: C00002004
J-GLOBAL: J17.696F
